# HTLV-1 Tax to E47-mediated transcription
KEGG network element N00511, Homo sapiens
Type: Pathogen

Definition
TAX -| E47 => (POLB,LCK,BAX,CDKN2C)

Steps
1. TAX (tax) inhibits E47 (TCF3).
2. E47 induces expression of (POLB,LCK,BAX,CDKN2C).

Perturbants
- K21857 (TAX)  tax; HTLV protein Tax-1

Genes
- TCF3; transcription factor 3 (GeneID 6929)
- POLB; DNA polymerase beta (GeneID 5423)
- LCK; LCK proto-oncogene, Src family tyrosine kinase (GeneID 3932)
- BAX; BCL2 associated X, apoptosis regulator (GeneID 581)
- CDKN2C; cyclin dependent kinase inhibitor 2C (GeneID 1031)

Network maps
- Human T-cell leukemia virus 1 (HTLV-1) (nt06160)

Pathways
- Human T-cell leukemia virus 1 infection (hsa05166)

Diseases
- Adult T-cell leukemia (H00009)

References
- Yoshida M. Multiple viral strategies of HTLV-1 for dysregulation of cell growth control. Annu Rev Immunol 19:475-96 (2001) doi:10.1146/annurev.immunol.19.1.475
- Suzuki T et al. Tax protein of HTLV-1 inhibits CBP/p300-mediated transcription by interfering with recruitment of CBP/p300 onto DNA element of E-box or p53 binding site. Oncogene 18:4137-43 (1999) doi:10.1038/sj.onc.1202766
